Nortriptyline (INN)
KEGG drug D08288
Also called: Nortrilen (TN)

Properties
Formula: C19H21N
Exact mass: 263.1674
Mol weight: 263.38

Efficacy
Antidepressant, Serotonin-noradrenaline reuptake inhibitor (SNRI)

Targets
SLC6A4 (HTT)
SLC6A2 (NAT1)

Pathways of the targets
Synaptic vesicle cycle (hsa04721)
Serotonergic synapse (hsa04726)

Metabolism
Enzyme: CYP2D6

Class
Neuropsychiatric agent
DG01730  Non-selective monoamine reuptake inhibitor
DG01728  Tricyclic antidepressant
Metabolizing enzyme substrate
DG01644  CYP2D6 substrate

Classification
Anatomical Therapeutic Chemical (ATC) classification > N NERVOUS SYSTEM > N06 PSYCHOANALEPTICS > N06A ANTIDEPRESSANTS > N06AA Non-selective monoamine reuptake inhibitors > N06AA10 Nortriptyline
Drug groups > Neuropsychiatric agent > DG01730  Non-selective monoamine reuptake inhibitor > DG00935  Nortriptyline
Drug groups > Neuropsychiatric agent > DG01728  Tricyclic antidepressant > DG00935  Nortriptyline
Drug groups > Metabolizing enzyme substrate > DG01644  CYP2D6 substrate > DG00935  Nortriptyline
Target-based classification of drugs > Transporters > Solute carrier family > SLC6 > SLC6A2 (NAT1)
Target-based classification of drugs > Transporters > Solute carrier family > SLC6 > SLC6A4 (HTT)
Drug metabolizing enzymes and transporters [br08309.html] > Drug metabolizing enzymes

Comment
Same as: C07274
ATC code: N06AA10
Chemical structure group: DG00935
Product (DG00935): D00816<JP/US>

Cross-references
CAS: 72-69-5
PubChem: 96024975
ChEBI: 7640
PDB-CCD: 21B[PDBj]
LigandBox: D08288
NIKKAJI: J5.253A
